MNXR202696: reaction in the MetaNetX namespace

Reaction: sn-glycero-3-phospho-(1'-sn-glycerol) + 1-octadecanoyl-sn-glycero-3-phospho-(3'-octadecanoyl-1'-sn-glycerol) = 2 1-octadecanoyl-sn-glycero-3-phospho-(1'-sn-glycerol)
Mass and charge balanced.
Compounds:
- sn-glycero-3-phospho-(1'-sn-glycerol) (MNXM114381; chebi:64717), C6H14O8P, charge -1, SMILES O=P([O-])(OC[C@H](O)CO)OC[C@@H](O)CO
- 1-octadecanoyl-sn-glycero-3-phospho-(3'-octadecanoyl-1'-sn-glycerol) (MNXM1412324; chebi:232638), C42H82O10P, charge -1, SMILES CCCCCCCCCCCCCCCCCC(=O)OC[C@@H](O)COP(=O)([O-])OC[C@@H](O)COC(=O)CCCCCCCCCCCCCCCCC
- 1-octadecanoyl-sn-glycero-3-phospho-(1'-sn-glycerol) (MNXM739301; chebi:72827), C24H48O9P, charge -1, SMILES CCCCCCCCCCCCCCCCCC(=O)OC[C@@H](O)COP(=O)([O-])OC[C@@H](O)CO

The same reaction in each source database:
- Rhea 77603: 2 1-octadecanoyl-sn-glycero-3-phospho-(1'-sn-glycerol) = 1-octadecanoyl-sn-glycero-3-phospho-(3'-octadecanoyl-1'-sn-glycerol) + sn-glycero-3-phospho-(1'-sn-glycerol)
